Compound: Avenacin A-1
KEGG compound C08926

Properties
Formula: C55H83NO21
Exact mass: 1093.5458
Mol weight: 1094.24

Classification
Phytochemical compounds > Terpenoids > Triterpenoids (C30) > Others
Glycosides > O-glycosides > Saponins > Triterpenoid

Cross-references
CAS: 90547-90-3
PubChem: 11118
KNApSAcK: C00003502
NIKKAJI: J1.274.931G
